Regulog: DgoR - Enterobacteriales
Species: Enterobacteriales
Database: RegPrecise 3
Biological process: Galactonate utilization
Effector: Galactonate
Regulator family: GntR/Others
Regulator type: Transcription factor
Regulation mode: repressor
Genomes: Salmonella typhimurium LT2 (4 genes); Erwinia carotovora subsp. atroseptica SCRI1043 (5 genes); Klebsiella pneumoniae subsp. pneumoniae MGH 78578 (5 genes); Serratia proteamaculans 568 (6 genes); Enterobacter sp. 638 (5 genes); Escherichia coli str. K-12 substr. MG1655 (5 genes)
Most common sites: TTGTAGTACAA, TTGTACTACAT, TGGTACTACAA, TAGTACTACAA, TAGTAGTACAA, TTGTATTACAA

Regulated gene orthologs, most conserved first:
- dgoR (D-Galactonate repressor DgoR, GntR family): 6 of 6 genomes (STM3830, ECA4419, KPN_04098, Spro_0041, Ent638_0006, b4479)
- dgoK (2-dehydro-3-deoxygalactonokinase (EC 2.7.1.58)): 6 of 6 genomes (STM3829, ECA4418, KPN_04097, Spro_0042, Ent638_0007, b3693)
- dgoD (Galactonate dehydratase (EC 4.2.1.6)): 6 of 6 genomes (STM3828, ECA4416, KPN_04095, Spro_0044, Ent638_0009, b4478)
- dgoT (D-galactonate transport): 6 of 6 genomes (STM3827, ECA4415, KPN_04094, Spro_0045, Ent638_0010, b3691)
- dgoA (2-dehydro-3-deoxyphosphogalactonate aldolase (EC 4.1.2.21)): 5 of 6 genomes (ECA4417, KPN_04096, Spro_0043, Ent638_0008, b4477)
